Organism: Leishmania major

Sub-pathway: D-ribose 5-phosphate from beta-D-ribopyranose
Step 2 of 2: Ribokinase, gene LMJF_27_0420, UniProt E9AD19, EC 2.7.1.15
  D-ribose + ATP = D-ribose 5-phosphate + ADP + H(+) [RHEA:13697] PMID:17558452
  Cofactors: Mg(2+)
  Regulation: Activated by a monovalent cation that binds near, but not in, the active site. The most likely occupant of the site in vivo is potassium. Ion binding induces a conformational change that may alter substrate affinity.
  Location: Cytoplasm. Nucleus
  Evidence for the pathway: curator inference (PMID:17558452)

Pathway: D-ribose degradation (carbohydrate metabolism) in Leishmania major.
